# Mannitol-specific cryptic phosphotransferase enzyme IIA component (cmtB, b2934, UniProt P69824); also called EIIA-Mtl, EIII-Mtl, PTS system mannitol-specific EIIA component

Organism: Escherichia coli K-12 MG1655
Location: Cytoplasm (Probable)
General function: Involved in transporter activity
Specific function: The phosphoenolpyruvate-dependent sugar phosphotransferase system (sugar PTS), a major carbohydrate active -transport system, catalyzes the phosphorylation of incoming sugar substrates concomitantly with their translocation across the cell membrane. This system is involved in mannitol transport

## Reactions
Protein N(pi)-phospho-L-histidine + Sugar <=> Protein histidine + Sugar phosphate (R03076)
Protein EIIA N(pi)-phospho-L-histidine + protein EIIB => protein EIIA + protein EIIB N(pi)-phospho-L-histidine/cysteine
Protein N(pi)-phospho-L-histidine + Mannitol <=> Protein histidine + Sorbitol-6-phosphate

## Pathways
Amino sugar and nucleotide sugar metabolism (ec00520); Ascorbate and aldarate metabolism (ec00053); Fructose and mannose metabolism (ec00051); Galactose metabolism (ec00052); Glycolysis / Gluconeogenesis (ec00010); Metabolic pathways (eco01100); Microbial metabolism in diverse environments (ec01120); Pentose phosphate pathway (ec00030); Starch and sucrose metabolism (ec00500)

## Metabolites
Mannitol; Mannitol 1-phosphate; Sorbitol-6-phosphate

## Gene Ontology
Function: cation transmembrane transporter activity; cation:sugar symporter activity; ion transmembrane transporter activity; solute:cation symporter activity; substrate-specific transmembrane transporter activity; sugar:hydrogen symporter activity; transmembrane transporter activity; transporter activity
Process: carbohydrate transport; establishment of localization; phosphoenolpyruvate-dependent sugar phosphotransferase system; transport

## References
PMID 9278503, PMID 16738553, PMID 8353127